Functional roles, each with the reactions it catalyses.

Beta-galactosidase (EC 3.2.1.23)
  H2O + LACT => D-Glucose + Galactose (rxn00816)
Beta-galactosidase large subunit (EC 3.2.1.23)
  H2O + LACT => D-Glucose + Galactose (rxn00816)
Beta-galactosidase small subunit (EC 3.2.1.23)
  H2O + LACT => D-Glucose + Galactose (rxn00816)
Alpha-galactosidase (EC 3.2.1.22)
  H2O + Melibiose => D-Glucose + Galactose (rxn00817)
  H2O + Melitose <=> Sucrose + Galactose (rxn00818)
  H2O + Stachyose <=> Galactose + Melitose (rxn02596)
  H2O + Manninotriose <=> Galactose + Melibiose (rxn03838)

Name of this SEED subsystem: Galactosylceramide and Sulfatide metabolism
Class: Sulfur Metabolism